MNXR146207: YdiB

Reaction: NAD(P) (MNXM137) + L-quinate (MNXM736788) = NAD(P)H (MNXM162231) + 3-dehydroquinate (MNXM736874)
Not balanced or not checked.
Compounds:
- NAD(P) (MNXM137; metacycM:NAD-P-OR-NOP), C21H25N7O14P2*, charge -1, SMILES [*]O[C@@H]1[C@H](O)[C@@H](COP(=O)([O-])OP(=O)([O-])OC[C@H]2O[C@@H]([N+]3=CC=CC(C(N)=O)=C3)[C@H](O)[C@@H]2O)O[C@H]1N1C=NC2=C(N)N=CN=C21
- L-quinate (MNXM736788; chebi:29751), C7H11O6, charge -1, SMILES O=C([O-])[C@]1(O)C[C@@H](O)[C@@H](O)[C@H](O)C1
- NAD(P)H (MNXM162231; metacycM:NADH-P-OR-NOP), C21H26N7O14P2*, charge -2, SMILES [*]O[C@@H]1[C@H](O)[C@@H](COP(=O)([O-])OP(=O)([O-])OC[C@H]2O[C@@H](N3C=CCC(C(N)=O)=C3)[C@H](O)[C@@H]2O)O[C@H]1N1C=NC2=C1N=CN=C2N
- 3-dehydroquinate (MNXM736874; chebi:32364), C7H9O6, charge -1, SMILES O=C1C[C@@](O)(C(=O)[O-])C[C@@H](O)[C@@H]1O
EC numbers: 1.1.1.282 (quinate/shikimate dehydrogenase [NAD(P)(+)])

The same reaction in each source database:
- MetaCyc QUINATE-5-DEHYDROGENASE-RXN: L-quinate + NAD(P)+ => 3-dehydroquinate + NAD(P)H + H+
- ModelSEED rxn24537 (YdiB; L-quinate:NAD(P)+ 3-oxidoreductase; RXN-7967.c; quinate/shikimate dehydrogenase): Quinate + NAD-P-OR-NOP = H+ + 5-Dehydroquinate + NADH-P-OR-NOP
